Organism: Homo sapiens
Type: enzyme
EC: 2.4.1.17
Location: Endoplasmic reticulum membrane; Microsome membrane; Single-pass membrane protein (Potential); Single-pass membrane protein (Potential)
General function: Involved in transferase activity, transferring hexosyl groups
Specific function: UDPGTs are of major importance in the conjugation and subsequent elimination of potentially toxic xenobiotics and endogenous compounds. This isozyme is active on polyhydroxylated estrogens (such as estriol, 4-hydroxyestrone and 2-hydroxyestriol) and xenobiotics (such as 4-methylumbelliferone, 1-naphthol, 4-nitrophenol, 2-aminophenol, 4-hydroxybiphenyl and menthol). It is capable of 6 alpha-hydroxyglucuronidation of hyodeoxycholic acid.
Domains: UDPGT (PF00201)

## Reactions
Uridine diphosphate glucuronic acid + acceptor = Uridine 5'-diphosphate + acceptor beta-D-glucuronoside (experimental data)
reaction R01383 (experimental data)
reaction R02358 (experimental data)
reaction R02389 (experimental data)
reaction R02478 (experimental data)
reaction R02502 (experimental data)
all-trans-Retinoic acid + Uridine diphosphate glucuronic acid = Retinoyl b-glucuronide + Uridine 5'-diphosphate (experimental data; R02902)
Estradiol + Uridine diphosphate glucuronic acid = 17-beta-Estradiol-3-glucuronide + Uridine 5'-diphosphate (experimental data; R03091)
reaction R04352 (experimental data)
2-Methoxyestrone + Uridine diphosphate glucuronic acid = 2-Methoxyestrone 3-glucuronide + Uridine 5'-diphosphate (experimental data; R04353)
reaction R04354 (experimental data)
reaction R04683 (experimental data)
reaction R07106 (experimental data)
reaction R08259 (experimental data)
reaction R08261 (experimental data)
reaction R08262 (experimental data)
reaction R08263 (experimental data)
reaction R08615 (experimental data)
reaction R09426 (experimental data)
4-(Methylnitrosamino)-1-(3-pyridyl)-1-butanol + Uridine diphosphate glucuronic acid = NNAL-N-glucuronide + Uridine 5'-diphosphate (experimental data; R09427)
Uridine diphosphate glucuronic acid + Acceptor = Uridine 5'-diphosphate + Acceptor beta-D-glucuronoside (experimental data; R09428)

## Pathways
Ascorbate and aldarate metabolism (map00053); Bile secretion (map04976); Chemical carcinogenesis - DNA adducts (map05204); Drug metabolism - cytochrome P450 (map00982); Drug metabolism - other enzymes (map00983); Ibuprofen Action Pathway (SMP00086); Ibuprofen Metabolism Pathway (SMP00590); Metabolism of xenobiotics by cytochrome P450 (map00980); Morphine Action Pathway (SMP00406); Morphine Metabolism Pathway (SMP00622); Pentose and glucuronate interconversions (map00040); Porphyrin and chlorophyll metabolism (map00860); Retinol metabolism (map00830); Starch and sucrose metabolism (map00500); Steroid hormone biosynthesis (map00140)

## Associated metabolites
Androsterone glucuronide; 4-Hydroxyandrostenedione glucuronide; 3,17-Androstanediol glucuronide; Ethyl glucuronide (PMID 16139098); Dehydroisoandrosterone 3-glucuronide; Ketoprofen glucuronide (PMID 15843492); 11-Oxo-androsterone glucuronide; 3-alpha-Androstanediol glucuronide; Retinyl beta-glucuronide (PMID 8600986); Ibuprofen glucuronide (PMID 15843492); Dehydroepiandrosterone 3-glucuronide; Estradiol-17alpha 3-D-glucuronoside; 11-beta-Hydroxyandrosterone-3-glucuronide; 15-Hydroxynorandrostene-3,17-dione glucuronide; 17-Hydroxyandrostane-3-glucuronide; 3-alpha-hydroxy-5-alpha-androstane-17-one 3-D-glucuronide; 2-Methoxyestrone; Androsterone; Bilirubin; Estrone; Estradiol; Estriol; Testosterone; Uridine 5'-diphosphate; 2-Methoxyestradiol; Etiocholanolone; 3-Methoxy-4-hydroxyphenylglycol glucuronide; Valproic acid glucuronide; Uridine diphosphate glucuronic acid; Cotinine glucuronide; trans-3-Hydroxycotinine glucuronide; Nicotine glucuronide; all-trans-Retinoic acid; Isovalerylglucuronide; Lithocholate 3-O-glucuronide; Cholic acid glucuronide; Glycochenodeoxycholic acid 3-glucuronide; Deoxycholic acid 3-glucuronide; Testosterone sulfate; Retinoyl b-glucuronide; Testosterone glucuronide; Bilirubin diglucuronide; 2-Methoxyestrone 3-glucuronide; Estrone glucuronide; Etiocholanolone glucuronide; Codeine; 5-alpha-Dihydrotestosterone glucuronide; 17-beta-Estradiol-3-glucuronide; 2-Methoxy-estradiol-17b 3-glucuronide; Estriol-16-Glucuronide; 1-Salicylate glucuronide; 17-beta-Estradiol glucuronide; Pregnanediol 3-O-glucuronide; Indoxyl glucuronide; Cortolone-3-glucuronide; 17-alpha-Estradiol-3-glucuronide; Phenethylamine glucuronide; Benzoyl glucuronide (Benzoic acid); Thyroxine glucuronide; Tyramine glucuronide; Dopamine glucuronide; Cholesterol glucuronide; Palmitoyl glucuronide; Bilirubin glucuronide; Estriol-17-glucuronide; Estriol-3-glucuronide; Epinephrine glucuronide; 6-Dehydrotestosterone glucuronide; Dextrorphan O-glucuronide; 25-Hydroxyvitamin D2-25-glucuronide; Vitamin D2 3-glucuronide; Aldosterone 18-glucuronide; Triiodothyronine glucuronide; Octanoylglucuronide; 2-Phenylethanol glucuronide; 3-alpha,20-alpha-Dihydroxy-5-beta-pregnane 3-glucuronide; Cholestane-3,7,12,25-tetrol-3-glucuronide; Estriol 3-sulfate 16-glucuronide; Tetrahydroaldosterone-3-glucuronide; 25-Hydroxyvitamin D2 25-(beta-glucuronide); (23S)-23,25-dihdroxy-24-oxovitamine D3 23-(beta-glucuronide); 6-Hydroxy-5-methoxyindole glucuronide; 5-Hydroxy-6-methoxyindole glucuronide; 11-Hydroxyprogesterone 11-glucuronide; Hydroxycotinine (PMID 15470160); Morphine (PMID 20071451); Flurbiprofen (PMID 19515014); D-Glucuronic acid; Chondroitin sulfate; Galactaric acid; Chondroitin 4-sulfate; Glucaric acid; Heparan sulfate; Heparin; Hyaluronic acid; (3a,5b)-24-oxo-24-[(2-sulfoethyl)amino]cholan-3-yl-b-D-Glucopyranosiduronic acid; (3a,5b,7a)-23-Carboxy-7-hydroxy-24-norcholan-3-yl-b-D-Glucopyranosiduronic acid; (3a,5b,7a,12a)-24-[(carboxymethyl)amino]-1,12-dihydroxy-24-oxocholan-3-yl-b-D-Glucopyranosiduronic acid; Galacturonic acid; Iduronic acid; Pectic acid; Pectin; D-Glucuronic acid 1-phosphate; Acetaminophen glucuronide; 17-beta-estradiol 3-sulfate-17-(beta-D-glucuronide); 2,8-Dihydroxyquinoline-beta-D-glucuronide; p-Cresol glucuronide; UDP-D-galacturonic acid; UDP-L-iduronate; Losartan N2-glucuronide; Ardeparin; Fondaparinux sodium; Quercetin 3-O-glucuronide; Quercetin-4'-glucuronide; Betavulgaroside I; Amaranthin; Kaempferol 3-glucuronide; 2-O-(4-O-Methyl-a-D-glucopyranuronosyl)-D-xylose; Xanthan; Acaciabiuronic acid; Alginic acid; Camelliasaponin A1; Camelliasaponin A2; Durupcoside B; Durupcoside A; Elatoside I; Achyranthoside D; Achyranthoside C; Betavulgaroside IV; Calenduloside H; Tuberoside B (Ullucus tuberosus); Kudzusaponin SA4; Jaceidin 4'-glucuronide; Sandosaponin B; Sandosaponin A; Lablaboside D; Lablaboside E; Lablaboside F; Melilotussaponin O1; N2-Galacturonyl-L-lysine; N6-Galacturonyl-L-lysine; Silenoside A; Silenoside B; Silenoside C; 2,2,2-Trichloroethanol; Trichloroethanol glucuronide; SN-38; SN38 glucuronide; Codeine-6-glucuronide; Morphine-3-glucuronide; Morphine-6-glucuronide; Water; 4-(Methylnitrosamino)-1-(3-pyridyl)-1-butanol; 4-(Methylnitrosamino)-1-(3-pyridyl)-1-butanol glucuronide; NNAL-N-glucuronide

## Gene Ontology
Biological process: estrogen catabolic process; xenobiotic metabolic process; cellular glucuronidation
Cellular component: endoplasmic reticulum membrane; integral to membrane; intracellular membrane-bounded organelle
Function: catalytic activity; transferase activity; transferase activity, transferring hexosyl groups; transferase activity, transferring glycosyl groups
Molecular function: glucuronosyltransferase activity
Process: metabolic process

## References
PMID 19159218, PMID 14702039, PMID 15489334, PMID 3109396, PMID 8333863, PMID 10376768

Protein: UDP-glucuronosyltransferase 2B4 (gene UGT2B4, UniProt P06133, HMDBP00458, locus 4q13); also called HLUG25, Hyodeoxycholic acid-specific UDPGT, UDPGT 2B4, UDPGTh-1